Hypoglycemia
Organism: Homo sapiens
Source: DisGeNet, disease

Members (10):
1. CACNA1C, GSR, HNF1A, IGF2, IL1B, INS, PPARA, SERPINA1, SOD2, TNF